deoxycytidine kinase
Rhea reaction RHEA:20061

Enzyme classification: EC 2.7.1.74, deoxycytidine kinase
Equation: 2'-deoxycytidine + a ribonucleoside 5'-triphosphate = dCMP + a ribonucleoside 5'-diphosphate + H(+)
Left side:
- 2'-deoxycytidine: CHEBI:15698; formula C9H13N3O4, charge 0; SMILES Nc1ccn([C@H]2C[C@H](O)[C@@H](CO)O2)c(=O)n1
- a ribonucleoside 5'-triphosphate [nucleoside 5'-triphoshate(4−)]: CHEBI:61557; formula C5H8O13P3R, charge -4; SMILES *[C@@H]1O[C@H](COP(=O)([O-])OP(=O)([O-])OP(=O)([O-])[O-])[C@@H](O)[C@H]1O
Right side:
- dCMP [2'-deoxycytosine 5'-monophosphate(2−)]: CHEBI:57566; formula C9H12N3O7P, charge -2; SMILES Nc1ccn([C@H]2C[C@H](O)[C@@H](COP(=O)([O-])[O-])O2)c(=O)n1
- a ribonucleoside 5'-diphosphate [nucleoside 5'-diphosphate(3−)]: CHEBI:57930; formula C5H8O10P2R, charge -3; SMILES *[C@@H]1O[C@H](COP(=O)([O-])OP(=O)([O-])[O-])[C@@H](O)[C@H]1O
- H(+) [hydron]: CHEBI:15378; formula H, charge 1; SMILES [H+]
Reaction SMILES (left to right): NC1=NC(=O)N([C@H]2C[C@H](O)[C@@H](CO)O2)C=C1.*[C@@H]1O[C@H](COP(=O)([O-])OP(=O)([O-])OP(=O)([O-])[O-])[C@@H](O)[C@H]1O>>NC1=NC(=O)N([C@H]2C[C@H](O)[C@@H](COP(=O)([O-])[O-])O2)C=C1.*[C@@H]1O[C@H](COP(=O)([O-])OP(=O)([O-])[O-])[C@@H](O)[C@H]1O.[H+]
Status: approved, chemically balanced.
Gene Ontology function: GO:0004137 deoxycytidine kinase activity
Cross-references: MetaCyc DEOXYCYTIDINE-KINASE-RXN; KEGG R02321
General form of 2 reaction(s):
- 2'-deoxycytidine + UTP = dCMP + UDP + H(+) (RHEA:46036)
- 2'-deoxycytidine + ATP = dCMP + ADP + H(+) (RHEA:46040)

Enzymes curated in Swiss-Prot (11 proteins, 8 organisms):
- Gallus gallus (Chicken): DCK2, Deoxycytidine kinase 2 (Q5ZJM7; experimental; PMID:27906638); DCK, Deoxycytidine kinase (Q5ZMF3; experimental; PMID:27906638)
- Homo sapiens (Human): DCK, Deoxycytidine kinase (P27707; experimental; PMID:12808445, PMID:18377927, PMID:19159229, PMID:1996353, PMID:20614893, PMID:20637175)
- Mus musculus (Mouse): Dck, Deoxycytidine kinase (P43346; experimental; PMID:7929097)
- Xenopus laevis (African clawed frog): dck.1.L, Deoxycytidine kinase 1 (A0A1L8HV70; experimental; PMID:27906638); dck.2, Deoxycytidine kinase 2 (Q6DD33; experimental; PMID:27906638)
- Bacillus subtilis (strain 168): dck, Deoxyadenosine/deoxycytidine kinase (P37529)
- Bos taurus (Bovine): DCK, Deoxycytidine kinase (Q3MHR2; by similarity)
- Fowlpox virus (strain NVSL) (FPV): FPV059, Probable deoxycytidine kinase FPV059 (P21974); FPV151, Probable deoxycytidine kinase FPV151 (Q9J579)
- Rattus norvegicus (Rat): Dck, Deoxycytidine kinase (P48769; by similarity)

Literature: PMID:20614893, PMID:19159229, PMID:12808445, PMID:18377927
